D-galactonate degradation in Xanthomonas campestris pv. campestris (strain B100)

Class: Carbohydrate acid metabolism

Sub-pathway: D-glyceraldehyde 3-phosphate and pyruvate from D-galactonate
Step 1 of 3: D-galactonate dehydratase, gene dgoD (xcc-b100_2515), UniProt B0RTW1, EC 4.2.1.6
  D-galactonate = 2-dehydro-3-deoxy-D-galactonate + H2O [RHEA:18649]
  Cofactors: Mg(2+)
  Evidence for the pathway: by sequence model
